A compound

Properties:
Formula: C29H52O
Exact mass: 416.4018
Mol weight: 416.72

Classification:
Compounds with biological roles > Steroids > 29-Carbon atoms > Stigmastane derivatives
Lipids > ST  Sterol lipids > ST01 Sterols > ST0104 Stigmasterols and C24-ethyl derivatives

This compound is Stigmastanol.
KEGG compound C19644
Also called: beta-Sitostanol

Cross-references:
CAS: 83-45-4
PubChem: 124490295
LIPIDMAPS: LMST01040266
KNApSAcK: C00032163
